# PCF11
Organism: Homo sapiens
Identifier: O94913
Protein name: Pre-mRNA cleavage complex 2 protein Pcf11

Regulation collected from pathway and interaction resources:
- CLP1 (Polyribonucleotide 5'-hydroxyl-kinase Clp1) activates PCF11 [HINT, Wang; PMID 33961781, 35177536]
- WNK1 (Serine/threonine-protein kinase WNK1) acts on PCF11 [PhosphoSite; PMID 29196535]
- Signalling regulators without a cited paper, each activates PCF11: CPSF7, NUDT21 [Wang]
- FOXP3 (Forkhead box protein P3) regulates transcription of PCF11 [HTRIdb; PMID 20554955]
- Phosphorylation at Ser120 by WNK1 [PhosphoSite]
- Phosphorylation at Thr121 by WNK1 [PhosphoSite]

Intercellular roles and location: intracellular